MNXR143717: UDP-alpha-D-glucose:7-deoxyloganetin O-D-glucosyltransferase

Reaction: UDP + H(+) + 7-deoxyloganin = UDP-alpha-D-glucose + 7-deoxyloganetin
Mass and charge balanced.
Compounds:
- UDP (MNXM1102128; chebi:58223), C9H11N2O12P2, charge -3, SMILES O=C1C=CN([C@@H]2O[C@H](COP(=O)([O-])OP(=O)([O-])[O-])[C@@H](O)[C@H]2O)C(=O)N1
- H(+) (MNXM1; mnx:PROTON), H, charge 1, SMILES [H+]
- 7-deoxyloganin (MNXM6965; chebi:18370), C17H26O9, charge 0, SMILES COC(=O)C1=CO[C@@H](O[C@@H]2O[C@H](CO)[C@@H](O)[C@H](O)[C@H]2O)[C@H]2[C@@H]1CC[C@@H]2C
- UDP-alpha-D-glucose (MNXM1364019; chebi:58885), C15H22N2O17P2, charge -2, SMILES O=C1C=CN([C@@H]2O[C@H](COP(=O)([O-])OP(=O)([O-])O[C@H]3O[C@H](CO)[C@@H](O)[C@H](O)[C@H]3O)[C@@H](O)[C@H]2O)C(=O)N1
- 7-deoxyloganetin (MNXM146113; chebi:76849), C11H16O4, charge 0, SMILES COC(=O)C1=CO[C@@H](O)[C@H]2[C@@H]1CC[C@@H]2C
EC numbers: 2.4.1.324 (7-deoxyloganetin glucosyltransferase)

The same reaction in each source database:
- KEGG R10835 (UDP-alpha-D-glucose:7-deoxyloganetin O-D-glucosyltransferase): UDP-glucose + 7-Deoxyloganetin <=> UDP + Deoxyloganin
- MetaCyc RXN-15236: UDP-alpha-D-glucose + 7-deoxyloganetin => UDP + 7-deoxyloganin + H+
- Rhea 39899: 7-deoxyloganetin + UDP-alpha-D-glucose = 7-deoxyloganin + UDP + H(+)
- ModelSEED rxn42611: UDP-glucose + 7-Deoxyloganetin = UDP + Deoxyloganin
